Transport in Streptomyces coelicolor A3(2) (part 1 of 2)
Subsystem of Sco-GEM, a genome-scale metabolic model of Streptomyces coelicolor A3(2). It holds 206 reactions and 395 genes.
The model file names no subsystems; reactions are grouped by the subsystem or pathway that their identifiers have in BiGG, VMH, KEGG or MetaCyc, so a group may be only a fragment of its pathway.

1. 1,4-alpha-D-glucan transport via ABC system (14GLUCANabc)
   1,4-alpha-D-glucan [extracellular] + ATP [cytoplasm] + H2O [cytoplasm] → 1,4-alpha-D-glucan [cytoplasm] + ADP [cytoplasm] + H+ [cytoplasm] + Phosphate [cytoplasm]
   Genes: SCO2229 and SCO2230 and SCO2231 and SCO4240

2. 2-(hydroxymethyl)phenol transport in/out via proton symport (2HXMPt6)
   2-(Hydroxymethyl)phenol [extracellular] + H+ [extracellular] ⇌ 2-(Hydroxymethyl)phenol [cytoplasm] + H+ [cytoplasm]
   MetaNetX MNXR94804

3. 2-(Hydroxymethyl)phenol transport via diffusion (4A5HMPt)
   hydroxymethylpyrimidine [extracellular] ⇌ 4-Amino-5-hydroxymethyl-2-methylpyrimidine [cytoplasm]

4. 5-Dehydro-D-gluconate transport via proton symport, reversible (5DGLCNt2r)
   5-Dehydro-D-gluconate [extracellular] + H+ [extracellular] ⇌ 5-Dehydro-D-gluconate [cytoplasm] + H+ [cytoplasm]
   Genes: SCO1680 or 2SCK36.14

5. 5-Methylthio-D-ribose transport via proton symport (5MTRt2)
   5-Methylthio-D-ribose [cytoplasm] + H+ [cytoplasm] → 5-Methylthio-D-ribose [extracellular] + H+ [extracellular]
   MetaNetX MNXR137957

6. D-arabinitol transport via ABC system (ABTabc)
   D-Arabinitol [extracellular] + ATP [cytoplasm] + H2O [cytoplasm] → D-Arabinitol [cytoplasm] + ADP [cytoplasm] + H+ [cytoplasm] + Phosphate [cytoplasm]
   Genes: SCI7.17 and SCI7.18 and SCI7.16 and SCO4240

7. N-Acetyl-D-glucosamine transport via PEP:Pyr PTS (ACGApts)
   N-Acetyl-D-glucosamine [extracellular] + Phosphoenolpyruvate [cytoplasm] → N-Acetyl-D-glucosamine 6-phosphate [cytoplasm] + Pyruvate [cytoplasm]
   Genes: SCE19A.05c and SCE19A.06 and SCE19A.07 and SC1A8A.11 and ptsH
   MetaNetX MNXR95253

8. O-Acetyl-L-serine transport via facilitated transport (ACSERt)
   O-Acetyl-L-serine [cytoplasm] ⇌ O-Acetyl-L-serine [extracellular]
   Genes: SCC57A.27c

9. Actinorhodin transport via ABC system (ACTabc)
   Actinorhodin [cytoplasm] + ATP [cytoplasm] + H2O [cytoplasm] → Actinorhodin [extracellular] + ADP [cytoplasm] + H+ [cytoplasm] + Phosphate [cytoplasm]
   Genes: G_SCO0636 or G_SCO2463 or G_SCO2763 or G_SCO6683 or G_SCO6684 or G_SCO6295

10. Actinorhodin transport by facilitated diffusion (ACTdiff)
   Actinorhodin [cytoplasm] ⇌ Actinorhodin [extracellular]
   Genes: G_SCO3190

11. actinorhodin transport via facilitated transport (ACTt)
   Actinorhodin [cytoplasm] + 2 NAD+ [cytoplasm] → gamma-actinorhodin [extracellular] + 2 NADH [cytoplasm]
   Genes: (G_SCO0423 or G_SCO0839 or G_SCO2454 or G_SCO2519 or G_SCO3166 or SCO5084 or G_SCO5502 or G_SCO5905 or G_SCO6091 or G_SCO6666 or G_SCO7077 or G_SCO7090) and SCO5083

12. Na+/Acetate symport (ACt4)
   Acetate [extracellular] + Sodium [extracellular] → Acetate [cytoplasm] + Sodium [cytoplasm]
   Genes: SCI8.07c

13. adenosine transport in via proton symport, reversible (ADNt2)
   Adenosine [extracellular] + H+ [extracellular] ⇌ Adenosine [cytoplasm] + H+ [cytoplasm]
   MetaNetX MNXR95461

14. L-alanine transport via ABC system (ALAabc)
   L-Alanine [extracellular] + ATP [cytoplasm] + H2O [cytoplasm] → ADP [cytoplasm] + L-Alanine [cytoplasm] + H+ [cytoplasm] + Phosphate [cytoplasm]
   Genes: (SCF42.19c and SCF42.20c and SCF42.17c and SCF42.18c and SCF42.16c) or (SC7H2.25 and SC7H2.26 and SC7H2.23 and SC7H2.24 and SC7H2.22) or (SC8A11.09 and SC8A11.10 and SC8A11.11 and SC8A11.12 and SC8A11.13)
   MetaNetX MNXR95703

15. L-arabinose transport via ABC system (ARBabc), EC 3.6.3.17
   L-Arabinose [extracellular] + ATP [cytoplasm] + H2O [cytoplasm] → ADP [cytoplasm] + L-Arabinose [cytoplasm] + H+ [cytoplasm] + Phosphate [cytoplasm]
   Genes: G_SCO2405 or (SC3F9.02 and SC3F9.03 and SC3F9.04)
   MetaNetX MNXR126447

16. L-arabinose transport via proton symport (ARBt2r)
   L-Arabinose [extracellular] + H+ [extracellular] ⇌ L-Arabinose [cytoplasm] + H+ [cytoplasm]
   Genes: SC3F9.02 and G_SCO6646
   MetaNetX MNXR126356

17. Acorbate transport via PEP:Pyr PTS (ASCpts)
   ascorbate [extracellular] + Phosphoenolpyruvate [cytoplasm] → L-ascorbate 6-phosphate [cytoplasm] + Pyruvate [cytoplasm]
   Genes: G_SCO0136

18. L-asparagine reversible transport via proton symport (ASNt2r)
   L-Asparagine [extracellular] + H+ [extracellular] ⇌ L-Asparagine [cytoplasm] + H+ [cytoplasm]
   Genes: SC5F2A.17
   MetaNetX MNXR96066

19. L-aspartate transport via ABC system (ASPabc), EC 3.6.3.21
   L-Aspartate [extracellular] + ATP [cytoplasm] + H2O [cytoplasm] → ADP [cytoplasm] + L-Aspartate [cytoplasm] + H+ [cytoplasm] + Phosphate [cytoplasm]
   Genes: gluA and gluD and gluC and gluB
   MetaNetX MNXR96103

20. L-aspartate transport in via proton symport (ASPt2r)
   L-Aspartate [extracellular] + H+ [extracellular] → L-Aspartate [cytoplasm] + H+ [cytoplasm]
   Genes: SCD35.05
   MetaNetX MNXR96106

21. beta-alanine transport in via proton symport (BALAt2)
   beta-Alanine [extracellular] + H+ [extracellular] → beta-Alanine [cytoplasm] + H+ [cytoplasm]
   Genes: SCE19A.14c

22. Biotin transport via ABC system (BTNt)
   ATP [cytoplasm] + Biotin [extracellular] + H2O [cytoplasm] → ADP [cytoplasm] + Biotin [cytoplasm] + H+ [cytoplasm] + Phosphate [cytoplasm]
   Genes: G_SCO2630

23. Catechol transport via facilitated diffusion (CATECHOLt)
   CATECHOL [extracellular] ⇌ CATECHOL [cytoplasm]
   Genes: G_SCO0242 or G_SCO6122

24. Cobinamide transport via ABC system (uptake) (CBIabc), EC 3.6.3.33
   ATP [cytoplasm] + Cobinamide [extracellular] + H2O [cytoplasm] → ADP [cytoplasm] + Cobinamide [cytoplasm] + H+ [cytoplasm] + Phosphate [cytoplasm]
   Genes: SCO2273
   MetaNetX MNXR96467

25. Cadmium (Cd+2) ABC transporter (CD2abc)
   ATP [cytoplasm] + Cadmium [cytoplasm] + H2O [cytoplasm] → ADP [cytoplasm] + Cadmium [extracellular] + H+ [cytoplasm] + Phosphate [cytoplasm]
   Genes: G_SCO0164 or G_SCO0860 or SC9B5.27

26. cadmium (Cd+2) transport in/out via proton antiport (CD2t4)
   Cadmium [cytoplasm] + H+ [extracellular] ⇌ Cadmium [extracellular] + H+ [cytoplasm]
   Genes: G_SCO0874 and (G_SCO3024 or G_SCO3521 or 3SCF60.08c or SCBAC36F5.21 or SCC105.03c or SC5F2A.34c)
   MetaNetX MNXR134967

27. calcium-dependent antibiotics 2b transport via ABC system (CDAabc)
   ATP [cytoplasm] + calcium-dependent antibiotics 2b [cytoplasm] + H2O [cytoplasm] → ADP [cytoplasm] + calcium-dependent antibiotics 2b [extracellular] + H+ [cytoplasm] + Phosphate [cytoplasm]
   Genes: (SCE8.16c and SCE8.17c) or SCE29.04c

28. CDA efflux via diffusion (CDAti)
   calcium-dependent antibiotics 2b [cytoplasm] → calcium-dependent antibiotics 2b [extracellular]

29. cellobiose transport via ABC system (CELLBabc)
   ATP [cytoplasm] + Cellobiose [extracellular] + H2O [cytoplasm] → ADP [cytoplasm] + Cellobiose [cytoplasm] + H+ [cytoplasm] + Phosphate [cytoplasm]
   Genes: G_SCO5429 or (SC5F1.10 and SC5F1.11 and SC5F1.09 and SCO4240) or (2SCC13.04 and 2SCC13.05 and 2SCC13.03 and SCO4240)
   MetaNetX MNXR96587

30. Choline transport via sodium symport (CHLNAt1)
   Choline [extracellular] + Sodium [extracellular] → Choline [cytoplasm] + Sodium [cytoplasm]
   Genes: G_SCO6990

31. choline transport via ABC system (CHLabc)
   ATP [cytoplasm] + Choline [extracellular] + H2O [cytoplasm] → ADP [cytoplasm] + Choline [cytoplasm] + H+ [cytoplasm] + Phosphate [cytoplasm]
   Genes: (SCE19A.31 and SCE19A.30 and SCE19A.32 and SCE19A.33) or (SC9B1.09 and SC9B1.10 and SC9B1.11 and SC9B1.12)
   MetaNetX MNXR96691

32. citrulline transport via facilitated diffusion (CITRLt)
   L-Citrulline [cytoplasm] ⇌ citrulline [extracellular]

33. citrate transport out via proton antiport (CITt3)
   Citrate [cytoplasm] + H+ [extracellular] → Citrate [extracellular] + H+ [cytoplasm]

34. chloride transport out via proton antiport (2:1) (CLt3_2)
   2 Chloride [extracellular] + H+ [cytoplasm] → 2 Chloride [cytoplasm] + H+ [extracellular]
   Genes: SC7H1.34c or SCIF3.22c

35. coelichelin secretion (COELICHELINUt)
   Coelichelin (unloaded) [cytoplasm] + H+ [extracellular] → Coelichelin (unloaded) [extracellular] + H+ [cytoplasm]
   Genes: SCF34.10c and SCF34.12c

36. ferricoelichelin transport via ABC system (COELICHELINabc), EC 3.6.3.34
   ATP [cytoplasm] + Ferricoelichelin [extracellular] + H2O [cytoplasm] → ADP [cytoplasm] + Ferricoelichelin [cytoplasm] + H+ [cytoplasm] + Phosphate [cytoplasm]
   Genes: (SCF34.14c and SCF34.15c and SCF34.16c and SCF34.13c) or (SC10G8.26c and SC10G8.27c and SC10G8.28c) or (SCO0996 and SCO0997 and SCO0998) or (SCO2272 and SCO2273 and SCO2274) or (SCO7216 and SCO7217 and SCO7218)

37. cytosine transport in via proton symport (CSNt2)
   Cytosine [extracellular] + H+ [extracellular] → Cytosine [cytoplasm] + H+ [cytoplasm]
   Genes: SC5G5.04c
   MetaNetX MNXR96929

38. cytosine transport in via proton symport, reversible (CSNt2r)
   Cytosine [extracellular] + H+ [extracellular] ⇌ Cytosine [cytoplasm] + H+ [cytoplasm]
   Genes: SC1C2.05c or SC7A1.23c

39. Copper (Cu +1) ABC transporter (CU1abc)
   ATP [cytoplasm] + Cu+ [cytoplasm] + H2O [cytoplasm] → ADP [cytoplasm] + Cu+ [extracellular] + H+ [cytoplasm] + Phosphate [cytoplasm]
   Genes: SCG20A.26 or SCC57A.02

40. Copper (Cu+2) ABC transporter (CU2abc)
   ATP [cytoplasm] + Cu2+ [cytoplasm] + H2O [cytoplasm] → ADP [cytoplasm] + Cu2+ [extracellular] + H+ [cytoplasm] + Phosphate [cytoplasm]
   Genes: G_SCO0164 or SC9B5.27

41. cytidine transport in via proton symport, reversible (CYTDt2)
   Cytidine [extracellular] + H+ [extracellular] ⇌ Cytidine [cytoplasm] + H+ [cytoplasm]
   MetaNetX MNXR97044

42. cyanate transport via facilitated diffusion (Cyt)
   cyanate [extracellular] ⇌ cyanate [cytoplasm]
   Genes: G_SCO1812 or G_SCO7157 or G_SCO7703

43. D-alanine transport in via proton symport (DALAt2r)
   D-Alanine [extracellular] + H+ [extracellular] → D-Alanine [cytoplasm] + H+ [cytoplasm]
   Genes: SCE19A.14c
   MetaNetX MNXR97135

44. 2,6-diaminopimelic acid transport via ABC system (DAPLLabc)
   L,L-diaminopimelate [extracellular] + ATP [cytoplasm] + H2O [cytoplasm] → LL-2,6-Diaminoheptanedioate [cytoplasm] + ADP [cytoplasm] + H+ [cytoplasm] + Phosphate [cytoplasm]

45. D-arabinose transport via ABC system (DARBabc)
   DARABINOSE [extracellular] + ATP [cytoplasm] + H2O [cytoplasm] → ADP [cytoplasm] + DARABINOSE [cytoplasm] + H+ [cytoplasm] + Phosphate [cytoplasm]
   Genes: (G_SCO0272 or G_SCO0354 or G_SCO7011 or G_SCO7012) and G_SCO1065

46. 2-oxoethylphosphonate transport via ABC system (DESabc)
   ATP [cytoplasm] + 2-oxoethylphosphonate [extracellular] + H2O [cytoplasm] → ADP [cytoplasm] + 2-oxoethylphosphonate [cytoplasm] + H+ [cytoplasm] + Phosphate [cytoplasm]
   Genes: G_SCO1785 or G_SCO2422 or G_SCO6426 or G_SCO5780

47. Dihydroxyacetone transport via facilitated diffusion (DHAt)
   Dihydroxyacetone [extracellular] ⇌ Dihydroxyacetone [cytoplasm]
   MetaNetX MNXR97367

48. D-serine transport via proton symport (DSERt2)
   H+ [extracellular] + D-serine [extracellular] ⇌ H+ [cytoplasm] + D-serine [cytoplasm]
   MetaNetX MNXR97798

49. enterobactin transport via facilitated diffusion (ENTBACTINt)
   enterobactin [cytoplasm] ⇌ enterobactin [extracellular]
   Genes: (G_SCO3898 or G_SCO4337) and (G_SCO6427 or G_SCO6430 or G_SCO7309 or G_SCO7346 or G_SCO7369)

50. enterobactin exporter EntS (ENTERt)
   enterobactin [cytoplasm] → enterobactin [extracellular]
   Genes: G_SCO2264
   MetaNetX MNXR123417

51. epimelibiose transport in via symport (EPMt2)
   Epimelibiose [extracellular] + H+ [extracellular] → Epimelibiose [cytoplasm] + H+ [cytoplasm]

52. formaldehyde transport via diffusion (FALDt)
   Formaldehyde [extracellular] ⇌ Formaldehyde [cytoplasm]
   Genes: none (spontaneous)

53. chitobiose transport via facilitated diffsuion (FBae1)
   chitobiose [cytoplasm] → chitobiose [extracellular]
   Genes: G_SCO0513

54. iron (III) transport via ABC system (FE3abc), EC 3.6.3.30
   ATP [cytoplasm] + Fe3+ [extracellular] + H2O [cytoplasm] → ADP [cytoplasm] + Fe3+ [cytoplasm] + H+ [cytoplasm] + Phosphate [cytoplasm]
   Genes: SC10A5.28c and SC10A5.29c and SC10A5.30c
   MetaNetX MNXR99525

55. Transport of ferric-enterobactin complex (FENTEROabc)
   ATP [cytoplasm] + Fe-enerobactin [extracellular] + H2O [cytoplasm] → ADP [cytoplasm] + Fe-enerobactin [cytoplasm] + H+ [cytoplasm] + Phosphate [cytoplasm]
   Genes: G_SCO1786

56. desferrioxamine B secretion (FEOXAMBUt)
   Ferrioxamine B (unloaded) [cytoplasm] + H+ [extracellular] → Ferrioxamine B (unloaded) [extracellular] + H+ [cytoplasm]

57. ferrioxamine B transport via ABC system (FEOXAMBabc)
   ATP [cytoplasm] + Ferrioxamine B [extracellular] + H2O [cytoplasm] → ADP [cytoplasm] + Ferrioxamine B [cytoplasm] + H+ [cytoplasm] + Phosphate [cytoplasm]
   Genes: (SC10G8.26c and SC10G8.27c and SC10G8.28c) or SCC105.11

58. desferrioxamine E secretion (FEOXAMEUt)
   Ferrioxamine E (unloaded) [cytoplasm] + H+ [extracellular] → Ferrioxamine E (unloaded) [extracellular] + H+ [cytoplasm]

59. ferrioxamine E transport via ABC system (FEOXAMEabc)
   ATP [cytoplasm] + Ferrioxamine E [extracellular] + H2O [cytoplasm] → ADP [cytoplasm] + Ferrioxamine E [cytoplasm] + H+ [cytoplasm] + Phosphate [cytoplasm]
   Genes: SCC105.11

60. Ferricytochrome transport via ABC system (FICYTabc)
   ATP [cytoplasm] + Ferricytochrome c [cytoplasm] + H2O [cytoplasm] → ADP [cytoplasm] + Ferricytochrome c [extracellular] + H+ [cytoplasm] + Phosphate [cytoplasm]
   Genes: G_SCO4475

61. formate transport via diffusion (FORti)
   Formate [cytoplasm] → Formate [extracellular]
   Genes: none (spontaneous)
   MetaNetX MNXR99620

62. D-fructose transport via PEP:Pyr PTS (FRUpts)
   D-Fructose [extracellular] + Phosphoenolpyruvate [cytoplasm] → D-Fructose 1-phosphate [cytoplasm] + Pyruvate [cytoplasm]
   Genes: (G_SCO0137 or SCE22.13c) and SC1A8A.11 and ptsH
   MetaNetX MNXR138359

63. Fucose transport via proton symport (FUCOSEt)
   fucose [extracellular] + H+ [extracellular] → fucose [cytoplasm] + H+ [cytoplasm]
   Genes: G_SCO4462

64. fusaric acid transport via facilitated diffusion (FUSt)
   fusaric acid [extracellular] ⇌ fusaric acid [cytoplasm]
   Genes: G_SCO0791 or G_SCO0796 or G_SCO1099 or G_SCO1118 or G_SCO1985 or G_SCO7159 or G_SCO7318

65. D-galactonate transport via proton symport (GALCTNt2)
   D-Galactonate [extracellular] + H+ [extracellular] → D-Galactonate [cytoplasm] + H+ [cytoplasm]
   Genes: SC5G9.22

66. 1-alpha-D-Galactosyl-myo-inositol transport in via symport (GALIt2)
   1-alpha-D-Galactosyl-myo-inositol [extracellular] + H+ [extracellular] → 1-alpha-D-Galactosyl-myo-inositol [cytoplasm] + H+ [cytoplasm]

67. galactose transport via ABC system (GALabc), EC 3.6.3.17
   ATP [cytoplasm] + D-Galactose [extracellular] + H2O [cytoplasm] → ADP [cytoplasm] + D-Galactose [cytoplasm] + H+ [cytoplasm] + Phosphate [cytoplasm]
   Genes: G_SCO4887 or G_SCO4888
   MetaNetX MNXR100023

68. D-galactose transport in via proton symport (GALt2)
   D-Galactose [extracellular] + H+ [extracellular] → D-Galactose [cytoplasm] + H+ [cytoplasm]
   MetaNetX MNXR100026

69. D-glucosamine transport via PEP:PTS (GAMpts), EC 2.7.1.69
   D-glucosamine [extracellular] + Phosphoenolpyruvate [cytoplasm] → D-Glucosamine 6-phosphate [cytoplasm] + Pyruvate [cytoplasm]
   Genes: malX and SC1A8A.10 and SCE19A.06 and SCE19A.07 and SCE22.13c
   MetaNetX MNXR100034

70. galactosylglycerol transport in via symport (GGLt2)
   Galactosylglycerol [extracellular] + H+ [extracellular] → Galactosylglycerol [cytoplasm] + H+ [cytoplasm]

71. D-gluconate transport via proton symport, reversible (GLCNt2r)
   D-Gluconate [extracellular] + H+ [extracellular] ⇌ D-Gluconate [cytoplasm] + H+ [cytoplasm]
   Genes: SCO1680 or 2SCK36.14
   MetaNetX MNXR100209

72. glucose transport via PEP:PTS (GLCpts), EC 2.7.1.69
   D-Glucose [extracellular] + Phosphoenolpyruvate [cytoplasm] → D-Glucose 6-phosphate [cytoplasm] + Pyruvate [cytoplasm]
   Genes: malX and SC1A8A.10 and SCE19A.06 and SCE19A.07 and SCE22.13c
   MetaNetX MNXR100237

73. L-glutamine transport via ABC system (GLNabc), EC 3.6.3.21
   ATP [cytoplasm] + L-Glutamine [extracellular] + H2O [cytoplasm] → ADP [cytoplasm] + L-Glutamine [cytoplasm] + H+ [cytoplasm] + Phosphate [cytoplasm]
   Genes: G_SCO2664 and SCO5258 and SCO5259 and SCO5260
   MetaNetX MNXR100258

74. beta-D-glucoside transport via ABC system (GLUCSabc)
   ATP [cytoplasm] + beta-D--glucoside [extracellular] + H2O [cytoplasm] → ADP [cytoplasm] + beta-D--glucoside [cytoplasm] + H+ [cytoplasm] + Phosphate [cytoplasm]
   Genes: G_SCO1465

75. L-glutamate transport via ABC system (GLUabc), EC 3.6.3.21
   ATP [cytoplasm] + L-Glutamate [extracellular] + H2O [cytoplasm] → ADP [cytoplasm] + L-Glutamate [cytoplasm] + H+ [cytoplasm] + Phosphate [cytoplasm]
   Genes: gluA and gluD and gluC and gluB
   MetaNetX MNXR100299

76. L-glutamate transport via proton symport, reversible (GLUt2r)
   L-Glutamate [extracellular] + H+ [extracellular] ⇌ L-Glutamate [cytoplasm] + H+ [cytoplasm]
   Genes: (G_SCO0836 or G_SCO2070) and G_SCO2656 and SCD35.05
   MetaNetX MNXR100300

77. Glutamate transport via sodium symport (GLUt4)
   L-Glutamate [extracellular] + Sodium [extracellular] → L-Glutamate [cytoplasm] + Sodium [cytoplasm]
   MetaNetX MNXR100285

78. Glycine betaine transport via ABC system (GLYBabc)
   ATP [cytoplasm] + Glycine betaine [extracellular] + H2O [cytoplasm] → ADP [cytoplasm] + Glycine betaine [cytoplasm] + H+ [cytoplasm] + Phosphate [cytoplasm]
   Genes: (SCE19A.31 and SCE19A.30 and SCE19A.32 and SCE19A.33) or (SC9B1.09 and SC9B1.10 and SC9B1.11 and SC9B1.12) or G_SCO0169 or SCO4770
   MetaNetX MNXR100314

79. Glycine betaine transport via proton symport (GLYBt2r)
   Glycine betaine [extracellular] + H+ [extracellular] → Glycine betaine [cytoplasm] + H+ [cytoplasm]
   Genes: 2SCG58.25 or SCC53.27 or SC10G8.23c
   MetaNetX MNXR100315

80. D-glycerate transport via proton symport, reversible (GLYCAt2r)
   (R)-Glycerate [extracellular] + H+ [extracellular] ⇌ (R)-Glycerate [cytoplasm] + H+ [cytoplasm]
   Genes: SCC77.08c

81. D-glycerate transport via sodium symport (GLYCAt3)
   (R)-Glycerate [extracellular] + Sodium [extracellular] → (R)-Glycerate [cytoplasm] + Sodium [cytoplasm]
   Genes: SC6G10.17

82. glycolate transport via sodium symport (GLYCLTt4)
   Glycolate [extracellular] + Sodium [extracellular] → Glycolate [cytoplasm] + Sodium [cytoplasm]
   Genes: SCI8.07c

83. Oxidized glutathione (GTHOXabc)
   ATP [cytoplasm] + Oxidized glutathione [extracellular] + H2O [cytoplasm] → ADP [cytoplasm] + Oxidized glutathione [cytoplasm] + H+ [cytoplasm] + Phosphate [cytoplasm]
   Genes: G_SCO1344 or G_SCO1655 or G_SCO6644 or G_SCO7563

84. h2s transport (H2St1)
   Hydrogen sulfide [extracellular] ⇌ Hydrogen sulfide [cytoplasm]
   Genes: none (spontaneous)
   MetaNetX MNXR100494

85. Heme transport via ABC system (HEMabc)
   ATP [cytoplasm] + H2O [cytoplasm] + Heme O [extracellular] → ADP [cytoplasm] + H+ [cytoplasm] + Heme O [cytoplasm] + Phosphate [cytoplasm]
   Genes: G_SCO1840 or G_SCO6047 or G_SCO2677 or G_SCO6512 or G_SCO6742 or G_SCO5009

86. Iron (II) coupled Heme transport (FeHemu)
   ATP [cytoplasm] + Fe2+ [extracellular] + H2O [cytoplasm] + Heme O [cytoplasm] → ADP [cytoplasm] + Fe2+ [cytoplasm] + Heme A [cytoplasm] + Phosphate [cytoplasm]
   Genes: G_SCO2276

87. iron (Fe+2) transport out via proton antiport (FE2t3)
   Fe2+ [cytoplasm] + H+ [extracellular] → Fe2+ [extracellular] + H+ [cytoplasm]
   Genes: 3SCF60.08c or SCBAC36F5.21 or SCC105.03c or SC5F2A.34c

88. iron (II) transport in via proton symport (FE2t2)
   Fe2+ [extracellular] + H+ [extracellular] → Fe2+ [cytoplasm] + H+ [cytoplasm]
   Genes: 2SCK36.16

89. GTP driven iron (II) transport (FEt)
   Fe2+ [extracellular] + GTP [cytoplasm] + H2O [cytoplasm] → Fe2+ [cytoplasm] + GDP [cytoplasm] + H+ [cytoplasm] + Phosphate [cytoplasm]
   Genes: G_SCO2539

90. Facilitated diffusion of iron (II) (Fe2)
   Fe2+ [extracellular] → Fe2+ [cytoplasm]
   Genes: G_SCO2277 and G_SCO3963

91. L-histidine transport via ABC system (HISabc), EC 3.6.3.21
   ATP [cytoplasm] + H2O [cytoplasm] + L-Histidine [extracellular] → ADP [cytoplasm] + H+ [cytoplasm] + L-Histidine [cytoplasm] + Phosphate [cytoplasm]
   MetaNetX MNXR100644

92. L-histidine reversible transport via proton symport (HISt2r)
   H+ [extracellular] + L-Histidine [extracellular] ⇌ H+ [cytoplasm] + L-Histidine [cytoplasm]
   Genes: SCE19A.14c
   MetaNetX MNXR100645

93. Histidine transport via PEP:Pyr PTS (HISpep)
   L-Histidine [extracellular] + Phosphoenolpyruvate [cytoplasm] → protein N(pi)-phospho-L-histidine [cytoplasm] + Pyruvate [cytoplasm]
   Genes: SC1A8A.11

94. L-homoserineserine efflux via proton symport (HOMt2)
   H+ [extracellular] + L-Homoserine [cytoplasm] → H+ [cytoplasm] + L-Homoserine [extracellular]
   Genes: SCD10.06 or SCE94.13

95. L-isoleucine transport via ABC system (ILEabc)
   ATP [cytoplasm] + H2O [cytoplasm] + L-Isoleucine [extracellular] → ADP [cytoplasm] + H+ [cytoplasm] + L-Isoleucine [cytoplasm] + Phosphate [cytoplasm]
   Genes: (SCF42.19c and SCF42.20c and SCF42.17c and SCF42.18c and SCF42.16c) or (SC7H2.25 and SC7H2.26 and SC7H2.23 and SC7H2.24 and SC7H2.22) or (SC8A11.09 and SC8A11.10 and SC8A11.11 and SC8A11.12 and SC8A11.13)
   MetaNetX MNXR100821

96. L-isoleucine transport via proton symport (ILEt2r)
   H+ [extracellular] + L-Isoleucine [extracellular] ⇌ H+ [cytoplasm] + L-Isoleucine [cytoplasm]
   MetaNetX MNXR100822

97. dibromoindigo transport via facilitated diffusion (INDIGt)
   6,6'-dibromoindigo [extracellular] ⇌ 6,6'-dibromoindigo [cytoplasm]
   Genes: G_SCO2646

98. Na+/myo-inositol symporter (INOSTt4)
   myo-Inositol [extracellular] + Sodium [extracellular] → myo-Inositol [cytoplasm] + Sodium [cytoplasm]
   Genes: SCE66.18 or G_SCO4437 or G_SCO0152 or G_SCO1218

99. inosine transport in via proton symport, reversible (INSt2)
   H+ [extracellular] + Inosine [extracellular] ⇌ H+ [cytoplasm] + Inosine [cytoplasm]
   Genes: G_SCO3915 or G_SCO0079
   MetaNetX MNXR100850

100. Potassium ABC transporter (Kabc), EC 3.6.3.10, 3.6.3.12
   ATP [cytoplasm] + H2O [cytoplasm] + potassium [extracellular] → ADP [cytoplasm] + H+ [cytoplasm] + potassium [cytoplasm] + Phosphate [cytoplasm]
   Genes: SCH35.08 and SCH35.07 and SCH35.06
   MetaNetX MNXR100657

101. L-alanyl-D-glutamate transport in via proton symport (LALADGLUt)
   L-alanine-D-glutamate [extracellular] + H+ [extracellular] → L-alanine-D-glutamate [cytoplasm] + H+ [cytoplasm]
   Genes: SCE25.05

102. Lactose transport via ABC system (LCTSabc)
   ATP [cytoplasm] + H2O [cytoplasm] + Lactose [extracellular] → ADP [cytoplasm] + H+ [cytoplasm] + Lactose [cytoplasm] + Phosphate [cytoplasm]
   Genes: (G_SCO0271 or G_SCO0353 or G_SCO0363 or G_SCO0453 or G_SCO0454 or G_SCO0455) and SC6D11.05c and SC6D11.06c and SC6D11.04c and G_SCO1065
   MetaNetX MNXR101024

103. L-leucine transport via ABC system (LEUabc)
   ATP [cytoplasm] + H2O [cytoplasm] + L-Leucine [extracellular] → ADP [cytoplasm] + H+ [cytoplasm] + L-Leucine [cytoplasm] + Phosphate [cytoplasm]
   Genes: (SCF42.19c and SCF42.20c and SCF42.17c and SCF42.18c and SCF42.16c) or (SC7H2.25 and SC7H2.26 and SC7H2.23 and SC7H2.24 and SC7H2.22) or (SC8A11.09 and SC8A11.10 and SC8A11.11 and SC8A11.12 and SC8A11.13)
   MetaNetX MNXR101054